C1a-C1a:C1z+*-*+C1z:*-*; C1a-C1x:*-O2x:C1z-C1z; C1a-C1x:*-O2x:C1z-C1z; C1a-C1y:*+*-O2x+O2x:C1c-C1z; C1a-C7a:*+*-O6a+O7a:C1z-C1z; C1b-C2x:*-*:C1b+C1c-C2x+C1z; C1b-C2x:C2b+*-*+O2x:C1b-C2x; C1c-C1z:*-O1a:C1a+C1b+C1y-C1y+C2x+C1y; C1x-C1y:*-O1a:C1x+C2y-C1y+C1z; C1x-C1y:*-O2x:C1x+C1y-C1y+C1y; C1x-C1y:*-O2x:C1x+C1z-C1x+C1z; C1x-C1y:*-O7a:C1x+C1z-C1x+C1z; C1x-C1z:*+*-O1a+O2x:C1x+C2y-C7a+C1y; C1x-C7a:C1z+*+*-*+O6a+O7a:C1x-C1z; C1z-C1z:C1a+*-*+O2x:C1x+C1z+C2y-C1y+C1z+C1z; C1z-C1z:C1x+*-*+O2x:C1a+C1y+C1z-C1a+C1y+C1z; C2y-C1y:*-*:C1x+C1z+C2y-C1z+C1z+C1z; C2y-C1z:*-C1a:C1x+C1z+C2y-C1y+C1z+C1y; O1a-O7a:*-C7a:C1y-C1y
KEGG reaction class RC02249 (atom-type changes at the reaction centre, the different atoms and the matched atoms)

Substrate-product pairs
- Euphol / Azadirachtin A

Reactions
- Euphol <=> Azadirachtin A (R08377)
